MNXR166993: reaction in the MetaNetX namespace

Reaction: a fatty acid (MNXM1371144) + 15-methylhexadecasphing-4-enine (MNXM57784) = an N-acyl-15-methylhexadecasphing-4-enine (MNXM97012) + H2O (WATER)
Not balanced or not checked.
Compounds:
- a fatty acid (MNXM1371144; chebi:28868), CO2*, charge -1, SMILES [*]C(=O)[O-]
- 15-methylhexadecasphing-4-enine (MNXM57784; chebi:70771), C17H36NO2, charge 1, SMILES CC(C)CCCCCCCCC/C=C/[C@@H](O)[C@@H]([NH3+])CO
- an N-acyl-15-methylhexadecasphing-4-enine (MNXM97012; chebi:70846), C18H34NO3*, charge 0, SMILES [*]C(=O)N[C@@H](CO)[C@H](O)/C=C/CCCCCCCCCC(C)C
- H2O (WATER; mnx:WATER), H2O, charge 0, SMILES [H]O[H]

The same reaction in each source database:
- Rhea 34711: an N-acyl-15-methylhexadecasphing-4-enine + H2O = 15-methylhexadecasphing-4-enine + a fatty acid
